uncharacterized protein
KEGG ortholog K06887

Functional classification
KEGG Orthology (KO) > Not Included in Pathway or Brite > Poorly characterized > Function unknown

Genes in model organisms
Escherichia coli K-12 MG1655: yhhZ

Cross-references
COG: COG3157
